A biochemical reaction

[Equation]
Aurachin C + NADH + H+ + Oxygen <=> Aurachin C epoxide + NAD+ + H2O

[Compounds]
- H2O (C00001, H2O)
- NAD+ (C00003, C21H28N7O14P2)
- NADH (C00004, C21H29N7O14P2)
- Oxygen (C00007, O2)
- H+ (C00080, H)
- Aurachin C (C21330, C25H33NO2)
- Aurachin C epoxide (C21331, C25H33NO3)

[Substrate-product pairs]
- Aurachin C / Aurachin C epoxide (RC03423)

This reaction is aurachin C:NADH:oxygen oxidoreductase (aurachin-C-epoxide-forming).
KEGG reaction R11384

[Enzymes]
- aurachin C monooxygenase/isomerase (EC 1.14.13.222)

[Comment]
- the first step of two-step reaction (see R11382, R11384+R11386)

[Cross-references]
- RHEA: 49015
